Pathway figure: PAR4, but Not PAR1, Signals Human Platelet Aggregation via Ca2+ Mobilization and Synergistic P2Y12 Receptor Activation
Paper: PAR4, but Not PAR1, Signals Human Platelet Aggregation via Ca2+ Mobilization and Synergistic P2Y12 Receptor Activation. Michael Holinstat, et al. J Biol Chem. ;281(36):26665-26674. PMC3035573, F9

Caption: Thrombin activates both PAR1 and PAR4 following vascular injury. PAR1 activates Gαi/o, Gαq, and Gα12/13, whereas PAR4 activates Gαq and Gα12/13. All three of these G proteins play a role in platelet aggregation. Additionally, through secretion of the dense granules, ADP is released and acts as an autocrine signal on the P2Y12 receptor. PAR4 signaling calcium mobilization downstream of phospholipase Cβ through the Gαqpathway converges with signaling through the P2Y12pathway to induce platelet aggregation. Finally, Rap1 activation is partially dependent on P2Y12signaling but may also be activated directly through PAR1 or PAR4 most likely through signaling in the Gαq or Gα12/13pathway.
